# JDP2 (Jun dimerization protein 2)

Organism: Homo sapiens
Source: CollecTRI2
Regulator class: DNA-binding transcription factor
Content: signed links from curated resources and from text mining of abstracts (ExTRI2); counts in brackets are statements of an increase or a decrease

Activated targets (15):
- ACP5 (acid phosphatase 5, tartrate resistant): ExTRI2; PMID 12707301
- AHR (aryl hydrocarbon receptor): ExTRI2 (6 up, 0 down); PMID 33723743, 37596694
- CDKN2D (cyclin dependent kinase inhibitor 2D): ExTRI2; PMID 19233846
- CTSK (cathepsin K): ExTRI2, GEREDB (2 up, 0 down); PMID 12707301
- HMOX1 (heme oxygenase 1): ExTRI2; PMID 24232097
- IFNGR2 (interferon gamma receptor 2): ExTRI2 (2 up, 0 down); PMID 12101239
- MAPK14 (mitogen-activated protein kinase 14): ExTRI2; PMID 12171923
- MC2R (melanocortin 2 receptor): ExTRI2 (8 up, 0 down); PMID 28146118, 9627016
- MMP2 (matrix metallopeptidase 2): ExTRI2; PMID 29769710
- MS4A1 (membrane spanning 4-domains A1): ExTRI2; PMID 33265909
- NPPA (natriuretic peptide A): ExTRI2; PMID 33265909
- NQO1 (NAD(P)H quinone dehydrogenase 1): ExTRI2; PMID 24232097
- NR3C1 (nuclear receptor subfamily 3 group C member 1): ExTRI2; PMID 36897249, 22003412
- PDE4B (phosphodiesterase 4B): ExTRI2 (2 up, 0 down); PMID 35401806
- PGR (progesterone receptor): ExTRI2 (3 up, 0 down); PMID 16199860, 19553667, 12101239

Repressed targets (33):
- ACTA1 (actin alpha 1, skeletal muscle): ExTRI2; PMID 37179125
- ASNS (asparagine synthetase (glutamine-hydrolyzing)): ExTRI2; PMID 33108704
- ATF2 (activating transcription factor 2): ExTRI2 (0 up, 2 down); PMID 11231009, 28977001
- ATF3 (activating transcription factor 3): ExTRI2, TRRUST, NTNU Curated (4 up, 8 down); PMID 22989952, 19233874, 30818334
- CASP3 (caspase 3): ExTRI2 (2 up, 1 down); PMID 30217453
- CCNA2 (cyclin A2): ExTRI2, NTNU Curated (0 up, 5 down); PMID 20802531
- CCND1 (cyclin D1): GEREDB; PMID 14627710
- CDH1 (cadherin 1): ExTRI2; PMID 37179125, 22109562
- CDKN1A (cyclin dependent kinase inhibitor 1A): ExTRI2; PMID 34187574
- CDKN2A (cyclin dependent kinase inhibitor 2A): ExTRI2, GEREDB, NTNU Curated (5 up, 2 down); PMID 19233846, 29123987, 21197464, 20950777, 25961985, 21736542
- CEBPD (CCAAT enhancer binding protein delta): ExTRI2, GEREDB, NTNU Curated (0 up, 2 down); PMID 17464331, 21197464
- CXCL12 (C-X-C motif chemokine ligand 12): ExTRI2; PMID 30670778
- DDIT3 (DNA damage inducible transcript 3): ExTRI2, TRRUST (0 up, 2 down); PMID 18396163
- FOS (Fos proto-oncogene, AP-1 transcription factor subunit): ExTRI2; PMID 21463687
- FOSL2 (FOS like 2, AP-1 transcription factor subunit): ExTRI2; PMID 14627710
- FSHB (follicle stimulating hormone subunit beta): ExTRI2 (0 up, 3 down); PMID 28007961
- GJA1 (gap junction protein alpha 1): ExTRI2; PMID 17132778
- GJA5 (gap junction protein alpha 5): ExTRI2; PMID 17132778
- GRIA2 (glutamate ionotropic receptor AMPA type subunit 2): ExTRI2; PMID 21463687
- HEPHL1 (hephaestin like 1): ExTRI2 (0 up, 3 down); PMID 21525011
- ITGBL1 (integrin subunit beta like 1): ExTRI2 (0 up, 3 down); PMID 35584452
- JUN (Jun proto-oncogene, AP-1 transcription factor subunit): ExTRI2, NTNU Curated (1 up, 7 down); PMID 20950777, 12903123, 14510502, 12052888, 17150542, 14627710
- JUNB (JunB proto-oncogene, AP-1 transcription factor subunit): ExTRI2; PMID 14627710
- JUND (JunD proto-oncogene, AP-1 transcription factor subunit): ExTRI2; PMID 14627710
- MDM2 (MDM2 proto-oncogene): ExTRI2 (0 up, 2 down); PMID 9627016
- MYL11 (myosin light chain 11): ExTRI2; PMID 17132778
- MYL7 (myosin light chain 7): ExTRI2; PMID 17132778
- NFE2L2 (NFE2 like bZIP transcription factor 2): ExTRI2 (1 up, 1 down); PMID 34187574, 37596694
- PON2 (paraoxonase 2): ExTRI2; PMID 15544923
- SLC7A11 (solute carrier family 7 member 11): ExTRI2 (0 up, 5 down); PMID 34187574, 32188872, 32528039
- TNFRSF10A (TNF receptor superfamily member 10a): ExTRI2; PMID 33108704
- TNFRSF10B (TNF receptor superfamily member 10b): ExTRI2 (0 up, 3 down); PMID 33108704
- TP53 (tumor protein p53): ExTRI2, NTNU Curated (0 up, 9 down); PMID 11287607, 22370638, 9627016, 25026555

Targets with no sign in the literature, given a negative sign by the database's default rules (3):
- MCL1 (MCL1 apoptosis regulator, BCL2 family member): ExTRI2; PMID 29941549
- VEGFA (vascular endothelial growth factor A): ExTRI2; PMID 29410288
- FOLH1 (folate hydrolase 1): ExTRI2; PMID 32188872
